MET promotes cell motility

Organism: Homo sapiens
Source: Reactome R-HSA-8875878

Part of: Signaling by MET
Child pathways:
- MET activates PTK2 signaling
- MET interacts with TNS proteins
- MET activates RAP1 and RAC1

Direct and indirect interactions of MET with integrins, focal adhesion kinase PTK2 (FAK1), tensin-4 (TNS4) and GTPases RAP1 and RAC1, induce morphological changes that promote cell motility and play an important role in HGF-induced invasiveness of cancer cells (Weidner et al. 1993, Beviglia et al. 1999, Sakkab et al. 2000, Parr et al. 2001, Trusolino et al. 2001, Lamorte et al. 2002, Chen and Chen 2006, Watanabe et al. 2006, Muharram et al. 2014, Murray et al. 2014).
References, PMID: 10521801, 16849525, 24814316, 11478803, 16782899, 24518591, 10753869, 12006644, 8384622

Members (sub-pathways included) (29): CRK, CRKL, DOCK7, GAB1, GRB2, HGF, ITGA2, ITGA3, ITGB1, LAMA1, LAMA2, LAMA3, LAMA4, LAMA5, LAMB1, LAMB2, LAMB3, LAMC1, LAMC2, LAMC3, MET, PTK2, RAC1, RAP1A, RAP1B, RAPGEF1, SRC, TNS3, TNS4